# Adult trunk skin
Organism: Homo sapiens
Source: UniProt tissue, tissue

Members (17):
1. LCE1A, LCE1B, LCE1C, LCE1D, LCE1E, LCE1F, LCE2A, LCE2B, LCE2C, LCE2D, LCE3A, LCE3B, LCE3C, LCE3D, LCE3E, LCE4A, LCE5A